Pregabalin Drug Metabolism Action Pathway (PW144360)

Organism: Homo sapiens
Category: Drug Action

Compounds and other labels in the diagram:
Pregabalin